ABCA1: pathway-derived functional interactions
Reactome functional interaction network. Organism: Homo sapiens.

- ABCA1 is acted on by [catalysis] PRKACA, PRKACB, PRKACG, ZDHHC8.
- ABCA1 is acted on by [expression control] JUN, SP3, USF1, USF2.
- ABCA1 is functionally linked, without direction, to [same complex, shared input] APOA1, NR1H2, RXRA.